Type: protein
Organism: Homo sapiens

Curated causal relations that act on it:
MDK (Midkine) up-regulates the activity of [this protein] by binding.
  Evidence (PMID 41570933; Homo sapiens): While not a classical transmembrane receptor, [this protein], a multifunctional protein localized to the nucleus and cell membrane in cancer cells, can bind MDK and facilitate its internalization and mitogenic effects. This interaction has been implicated in proliferation and angiogenesis, particularly in HCC and breast cancer

PTEN (Phosphatidylinositol 3,4,5-trisphosphate 3-phosphatase and dual-specificity protein phosphatase PTEN) up-regulates the activity of [this protein] by dephosphorylation at Thr84 (PAKKAAVtPGKKAAA).
  Evidence (PMID 28332494; Homo sapiens): The fact that PTENβ interacts with [this protein] and dephosphorylates [this protein] at Thr84 raised a question as to whether [this protein] mediates PTENβ regulation of rDNA transcription, and thus represents a direct mechanism by which PTENβ controls ribosomal biogenesis.

Regulated entity: NCL
Identifier: P19338
Protein name: Nucleolin